Reaction: 6-O-mycolyl-beta-D-mannopyranosyl-1-phosphoheptaprenol (MNXM10384) + RH (MNXM730255) = a C78-alpha-mycolate-[pks13] (MNXM10858) + D-mannopyranosyl-1-phosphoheptaprenol (MNXM3574)
Not balanced or not checked.
Compounds:
- 6-O-mycolyl-beta-D-mannopyranosyl-1-phosphoheptaprenol (MNXM10384; metacycM:CPD1G-83), C119H218O11P, charge -1, SMILES CCCCCCCCCCCCCCCCCCCCCCCCCCC(C(=O)OC[C@H]1O[C@H](OP(=O)([O-])OC/C=C(\C)CC/C=C(\C)CC/C=C(\C)CC/C=C(\C)CC/C=C(\C)CC/C=C(\C)CCC=C(C)C)[C@@H](O)[C@@H](O)[C@@H]1O)[C@H](O)CCCCCCCCCCCCCCCC1CC1CCCCCCCCCCC1CC1CCCCCCCCCCCCCCCCCC
- RH (MNXM730255; seedM:cpd11855), *, charge 0, SMILES [*]
- a C78-alpha-mycolate-[pks13] (MNXM10858; metacycM:C78-alpha-mycolate-pks13), C78H151O2*, charge 0, SMILES [*]C(=O)C(CCCCCCCCCCCCCCCCCCCCCCCCCC)[C@H](O)CCCCCCCCCCCCCCCC1CC1CCCCCCCCCCC1CC1CCCCCCCCCCCCCCCCCC
- D-mannopyranosyl-1-phosphoheptaprenol (MNXM3574; metacycM:CPD1G-69), C41H68O9P, charge -1, SMILES CC(C)=CCC/C(C)=C/CC/C(C)=C/CC/C(C)=C/CC/C(C)=C/CC/C(C)=C/CC/C(C)=C/COP(=O)([O-])O[C@H]1O[C@H](CO)[C@@H](O)[C@H](O)[C@@H]1O

The same reaction in each source database:
- ModelSEED: C78-alpha-mycolate-pks13 + D-mannopyranosyl-1-phosphoheptaprenol = RH + 6-O-mycolyl-beta-D-mannopyranosyl-1-phosphoheptaprenol

Names: C78-alpha-mycolate-O-mycolyltransferase

Source identifiers: ModelSEED rxn44923
MetaNetX MNXR186004
